2beta,9xi-Dihydroxy-8-oxo-1(10),4,11(13)-germacratrien-12,6alpha-olide (Homo sapiens): relations recorded in Recon X
These relations were computed from reaction records, so a cited paper may support only one of the underlying steps.

2beta,9xi-Dihydroxy-8-oxo-1(10),4,11(13)-germacratrien-12,6alpha-olide is produced from L-alanine [PMID 9355730]; glycine [PMID 9355730].
2beta,9xi-Dihydroxy-8-oxo-1(10),4,11(13)-germacratrien-12,6alpha-olide is used to produce L-alanine [PMID 9355730]; glycine [PMID 9355730].